Organism: Mus musculus

Receptors in cell-cell communication lists:
Ntrk2 (BDNF/NT-3 growth factors receptor): listed by Yuzwa 2016

Ligand: BDNF1